Deoxyloganin tetraacetate
KEGG compound C11646

Properties
* Formula: C25H34O13
* Exact mass: 542.1999
* Mol weight: 542.5297

Classification
* Lipids > PR  Prenol lipids > PR01 Isoprenoids > PR0102 C10 isoprenoids (monoterpenes) > PR010207 Iridoid, 10-alkyliridoid and secoiridoid monoterpenoids

Cross-references
* PubChem: 13811
* ChEBI: 4419
* LIPIDMAPS: LMPR0102070019
* 3DMET: B04285
* NIKKAJI: J2.775.709J
